Pathway figure: Heat map of gene expression patterns of anthocyanin biosynthetic pathway [45]
Paper: Laser capture microdissection transcriptome (LCM RNA-seq) reveals BcDFR is a key gene in anthocyanin synthesis of non-heading Chinese cabbage. Qian Zhou, et al. BMC Genomics. 2024;25(NA). PMC11059580, F4
Possible Homo sapiens genes, matched automatically to the figure's text: MYZAP, DICER1, PAM, LRIT1, SHCBP1, LYST, SLC35A2, UGT1A, UGT1A1, UGT1A2P, UGT1A3, UGT1A4, UGT1A5, UGT1A6, UGT1A7, UGT1A8, UGT1A9, UGT1A10, UGT1A11P, UGT1A12P, UGT1A13P, UGT2A1, UGT2A2, UGT2A3, UGT2B4, UGT2B7, UGT2B10, UGT2B11, UGT2B15, UGT2B17, UGT2B24P, UGT2B25P, UGT2B26P, UGT2B27P, UGT2B28, UGT2B29P, UGT3A1, UGT3A2, UGT8

Caption: Heat map of gene expression patterns of anthocyanin biosynthetic pathway [45]. Expression patterns are shown on 4 grids Pup, Plow, Gup, Glow. PAL, phenylalanine ammonia lyase; C4H, cinnamate 4-hydroxylase; 4CL, 4-coumarate: CoA ligase; CHS, chalcone synthase; CHI, chalcone isomerase; F3H, flavanone 3-hydroxylase; F3’H, flavanone 3′-hydroxylase; F3’5’H, flavonoid 3′, 5′-hydroxylase; FLS, flavanol synthase; DFR, dihydroflavonol 4-reductase; ANS, anthocyanin synthase; UGT, UDP-glucosyltransferase
